cis-Zeatin (cpd11215) in ModelSEED biochemistry

formula C10H13N5O, charge 0, mass 219.0; SMILES C/C(=C/CNc1ncnc2[nH]cnc12)CO; InChIKey UZKQTCBAMSWPJD-UQCOIBPSSA-N

Synonyms: (2Z)-2-methyl-4-(9H-purin-6-ylamino)-2-buten-1-ol; (2Z)-2-methyl-4-(9H-purin-6-ylamino)but-2-en-1-ol; (Z)-2-Methyl-4-(1H-purin-6-ylamino)but-2-en-1-ol; (Z)-2-methyl-4-(1H-purin-6-ylamino)but-2-en-1-ol; cZ

KEGG C15545; MetaCyc CPD-4441; ChEBI 46570

Formed in:
- H2O + cis-Zeatin riboside <=> D-Ribose + cis-Zeatin (rxn07869)
- H2O + cis-Zeatin riboside <=> cis-Zeatin + beta-D-Ribofuranose (rxn15720)
- H2O + cis-Zeatin riboside <=> cis-Zeatin + RIBOSE (rxn23957)
- Adenine + FADH2 + 3-methyl-4-cis-hydroxy-2-butenal => H2O + FAD + cis-Zeatin (rxn23970, EC 1.5.99.12)
- H+ [outside] + cis-Zeatin [outside] <=> H+ [inside] + cis-Zeatin [inside] (rxn27356)
- H2O + cis-Zeatin riboside => Ribose + cis-Zeatin (rxn30841)
Consumed in:
- UDP-glucose + cis-Zeatin <=> UDP + H+ + cis-Zeatin-O-glucoside (rxn05022, EC 2.4.1.215)
- cis-Zeatin + UDP-GLUCOSE <=> UDP + H+ + cis-zeatin-7-N-glucoside (rxn23998, EC 2.4.1.-)
- UDP-glucose + cis-Zeatin <=> UDP + H+ + cis-zeatin-7-N-glucoside (rxn23999, EC 2.4.1.-)
- cis-Zeatin + UDP-GLUCOSE <=> UDP + H+ + cis-zeatin-9-N-glucoside (rxn24000, EC 2.4.1.-)
- UDP-glucose + cis-Zeatin <=> UDP + H+ + cis-zeatin-9-N-glucoside (rxn24001, EC 2.4.1.-)
- cis-Zeatin + UDP-GLUCOSE <=> UDP + H+ + cis-Zeatin-O-glucoside (rxn24002, EC 2.4.1.215)